methylthiol:coenzyme M methyltransferase
KEGG ortholog K16954
Symbol: mtsA
EC: 2.1.1.251

Reactions catalysed
Methanethiol + Coenzyme M <=> 2-(Methylthio)ethanesulfonate + Hydrogen sulfide (R09997)

Pathways
Sulfur metabolism (map00920)
Metabolic pathways (map01100)

Functional classification
Enzymes > 2. Transferases > 2.1  Transferring one-carbon groups > 2.1.1  Methyltransferases > 2.1.1.251  methylated-thiol---coenzyme M methyltransferase

Cross-references
GO: 0044683

References
Paul L and Krzycki JA. Sequence and transcript analysis of a novel Methanosarcina barkeri methyltransferase II homolog and its associated corrinoid protein homologous to methionine synthase. J Bacteriol 178:6599-607 (1996) PMID:8932317
Tallant TC et al. The MtsA subunit of the methylthiol:coenzyme M methyltransferase of Methanosarcina barkeri catalyses both half-reactions of corrinoid-dependent dimethylsulfide: coenzyme M methyl transfer. J Biol Chem 276:4485-93 (2001) doi:10.1074/jbc.M007514200
